Chloride intracellular channel protein 2 (CLIC2, UniProt O15247)

Organism: Homo sapiens

Function:
Can insert into membranes and form chloride ion channels. Channel activity depends on the pH. Membrane insertion seems to be redox-regulated and may occur only under oxydizing conditions. Modulates the activity of RYR2 and inhibits calcium influx

Transport:
Chloride ion: Cytosol => Extracellular Space; transporter in Cell Membrane